Automatic matches of the figure's words to Homo sapiens gene names (unchecked): MCIDAS, DCK, FANCC, FBN1

Caption: FAC PET probe analogs and gemcitabine. The FAC tracer dose used in PET studies is 2.4 × 10−5–2.4 × 10−7 times the therapeutic dose of gemcitabine []. FAC and gemcitabine follow the same transport and biochemical pathway in normal and cancer cells and are activated through phosphorylation by the enzyme dCK. Reprinted with permission of Springer [].
Paper: INDs for PET Molecular Imaging Probes—Approach by an Academic Institution. Sherly Mosessian, et al. Mol Imaging Biol. 2014;16(4):441-448. PMC4097325, F3
Pathway figure: FAC PET probe analogs and gemcitabine
